# References for The meso-3,5-bis(Trifluoromethyl)Phenyl Picket Calix[4]Pyrrole (TPPCP) Family (TC 2.B.111)

Patra, A.K., S. Srimayee, D. Halder, A. Roy, S. Mukherjee, S. Kundu, M. Hossain, R. Saha, C.H. Lee, D. Manna, and I. Saha. (2023). Transmembrane fluoride anion transport by -3,5-bis(trifluoromethyl)phenyl picket calix[4]pyrrole. Chem Commun (Camb) 59: 7407-7410.